# ydiV

Organism: Escherichia coli K-12 MG1655
Source: RegulonDB 14.5
Location: 1791307-1792020, reverse strand
Promoter sequences: the transcription start is the capital letter

Genes in order:
1. rflP (b1707): anti-FlhDC factor RflP

Transcription units:
- rflP, from promoter ydiVp (sigma24), start -67 from rflP, sequence aaaggacccctgaaaaagtggttaacatggaacaaatgaaagttactccttctgtaattgTtatgtcttatggcctcatcc; activated by SdiA. Weak evidence, PMID 18560382, 32813023.
